Mapk8ip2 (MGI:MGI:1926555)
GO-CAM causal activity model. Organism: Mus musculus.

Annotated activities:
- Mapk8ip2 acts causally upstream of or within MAPK cascade [sequence orthology: GO_REF:0000008]
- Mapk8ip2 acts causally upstream of or within JNK cascade [direct assay: PMID 10827199]
- Mapk8ip2 has protein kinase activator activity [sequence orthology: GO_REF:0000008]
Other statements:
- Mapk8ip2 (located in cytoplasm) [direct assay: PMID 16018997]
- Mapk8ip2 (located in neuronal cell body) [direct assay: PMID 16301330]